Mtss1 (MTSS I-BAR domain containing 1)
Mus musculus, PhosphoSitePlus regulatory sites

Protein type: Adaptor/scaffold; Motility/polarity/chemotaxis; Tumor suppressor
UniProt: Q8R1S4

Modified sites with a known effect (2):
- Y397 phosphorylation: HLPDYAHyYTIGPGM | process: cytoskeletal reorganization | PMID 17224454
- Y398 phosphorylation: LPDYAHYyTIGPGMF | process: cytoskeletal reorganization | PMID 17224454
